EC 1.14.13.107: limonene 1,2-monooxygenase (BRENDA)
KEGG pathways: Biosynthesis of secondary metabolites; Limonene and pinene degradation
MetaCyc pathways: limonene degradation I (D-limonene); limonene degradation II (L-limonene)

Protein:
- limB (Q9EUT9) (isolated from a freshwater sediment sample); Rhodococcus erythropolis, Rhodococcus erythropolis DCL14 [van der Werf 1999]

Natural substrates and products:
- strain DCL14 is able to grow on limonene as a sole source of carbon and energy, but also assimilates the terpenes limonene-1,2-epoxide, limonene-1,2-diol, carveol, carvone, and (-)-menthol, while perillyl alcohol is not utilized as a carbon and energy source; Rhodococcus erythropolis, Rhodococcus erythropolis DCL14 [van der Werf 1999]
- (4R)-limonene + NADH + H+ + O2 -> 1,2-epoxymenth-8-ene + NAD+ + H2O (a step in the limonene degradation pathway. (1S,2S,4R)-Limonene-1,2-diol, (1S,4R)-1-hydroxy-2-oxolimonene, and (3R)-3-isopropenyl-6-oxoheptanoate are intermediates in the (4R)-limonene degradation pathway, , metabolite identification by mass spectrometry); Rhodococcus erythropolis, Rhodococcus erythropolis DCL14 [van der Werf 1999]
- (4S)-limonene + NADH + H+ + O2 -> 1,2-epoxymenth-8-ene + NAD+ + H2O (a step in the limonene degradation pathway. (1R,2R,4S)-Limonene-1,2-diol, (1R,4S)-1-hydroxy-2-oxolimonene, and (3S)-3-isopropenyl-6-oxoheptanoate are intermediates in the (4S)-limonene degradation pathway, metabolite identification by mass spectrometry); Rhodococcus erythropolis, Rhodococcus erythropolis DCL14 [van der Werf 1999]

Substrates and products:
- (4R)-limonene + NADH + H+ + O2 -> 1,2-epoxymenth-8-ene + NAD+ + H2O (oxygen-dependent reaction); Rhodococcus erythropolis, Rhodococcus erythropolis DCL14 [van der Werf 1999]
- (4S)-limonene + NADH + H+ + O2 -> 1,2-epoxymenth-8-ene + NAD+ + H2O (oxygen-dependent reaction); Rhodococcus erythropolis, Rhodococcus erythropolis DCL14 [van der Werf 1999]

Cofactors:
- the enzyme is no cytochrome P-450-enzyme; Rhodococcus erythropolis [van der Werf 1999]
- FAD (dependent on); Rhodococcus erythropolis [van der Werf 1999]
- NADH (dependent on); Rhodococcus erythropolis [van der Werf 1999]

Activators (+):
- induction by limonene; Rhodococcus erythropolis [van der Werf 1999]

Localisation:
- soluble; Rhodococcus erythropolis [van der Werf 1999]

Source tissue:
- cell culture (temperatures greater than 30°C inhibit growth completely. Growth rates on different substrates, overview); Rhodococcus erythropolis [van der Werf 1999]

pH optimum:
- 7 (assay at); Rhodococcus erythropolis [van der Werf 1999]

Temperature optimum:
- 30 °C (assay at); Rhodococcus erythropolis [van der Werf 1999]

References:
[van der Werf 1999] van der Werf, M.J.; Swarts, H.J.; de Bont, J.A. Rhodococcus erythropolis DCL14 contains a novel degradation pathway for limonene (1999), Appl. Environ. Microbiol., 65, 2092-2102.